MNXR111669: 3-hydroxy-3-(4-methylpent-3-en-1-yl)glutaryl-CoA acetate-lyase (7-methyl-3-oxooct-6-enoyl-CoA-forming)

Reaction: 3-hydroxy-3-(4-methylpent-3-en-1-yl)glutaryl-CoA = acetate + 7-methyl-3-oxooct-6-enoyl-CoA
Mass and charge balanced.
Compounds:
- 3-hydroxy-3-(4-methylpent-3-en-1-yl)glutaryl-CoA (MNXM2078; chebi:57341), C32H47N7O20P3S, charge -5, SMILES CC(C)=CCCC(O)(CC(=O)[O-])CC(=O)SCCNC(=O)CCNC(=O)[C@H](O)C(C)(C)COP(=O)([O-])OP(=O)([O-])OC[C@H]1O[C@@H](N2C=NC3=C2N=CN=C3N)[C@H](O)[C@@H]1OP(=O)([O-])[O-]
- acetate (MNXM26; chebi:30089), C2H3O2, charge -1, SMILES CC(=O)[O-]
- 7-methyl-3-oxooct-6-enoyl-CoA (MNXM733979; chebi:71410), C30H44N7O18P3S, charge -4, SMILES CC(C)=CCCC(=O)CC(=O)SCCNC(=O)CCNC(=O)[C@H](O)C(C)(C)COP(=O)([O-])OP(=O)([O-])OC[C@H]1O[C@@H](N2C=NC3=C2N=CN=C3N)[C@H](O)[C@@H]1OP(=O)([O-])[O-]
EC numbers: 4.1.3.26 (3-hydroxy-3-isohexenylglutaryl-CoA lyase); 4.1.3.4 (hydroxymethylglutaryl-CoA lyase)

The same reaction in each source database:
- KEGG R08090 (3-hydroxy-3-(4-methylpent-3-en-1-yl)glutaryl-CoA acetate-lyase (7-methyl-3-oxooct-6-enoyl-CoA-forming)): 3-Hydroxy-3-(4-methylpent-3-en-1-yl)glutaryl-CoA <=> 7-Methyl-3-oxo-6-octenoyl-CoA + Acetate
- MetaCyc 4.1.3.26-RXN: 3-hydroxy-3-(4-methylpent-3-en-1-yl)glutaryl-CoA => 7-methyl-3-oxooct-6-enoyl-CoA + acetate
- Rhea 23084: 3-hydroxy-3-(4-methylpent-3-en-1-yl)glutaryl-CoA = 7-methyl-3-oxooct-6-enoyl-CoA + acetate
- ModelSEED rxn07879 (3-hydroxy-3-(4-methylpent-3-en-1-yl)glutaryl-CoA acetate-lyase (7-methyl-3-oxooct-6-enoyl-CoA-forming); (7-methyl-3-oxooct-6-enoyl-CoA-forming); 3-hydroxy-3-(4-methylpent-3-en-1-yl)glutaryl-CoA acetate-lyase; 3-hydroxy-3-isohexenylglutaryl coenzyme A lyase; 3-hydroxy-3-isohexenylglutaryl-CoA isopentenylacetoacetyl-CoA-lyase; 3-hydroxy-3-isohexenylglutaryl-CoA lyase; R08090; beta-hydroxy-beta-isohexenylglutaryl CoA-lyase; hydroxyisohexenylglutaryl-CoA:acetatelyase): 3-Hydroxy-3-(4-methylpent-3-en-1-yl)glutaryl-CoA = Acetate + 7-Methyl-3-oxo-6-octenoyl-CoA
